Tnnc1-Tnni3-Tnnt2 complex
Organism: Mus musculus
Source: CORUM 5.0

Subunits:
1. Tnnc1
2. Tnni3
3. Tnnt2